SPSB1 (splA/ryanodine receptor domain and SOCS box containing 1)
Homo sapiens, PhosphoSitePlus regulatory sites

Protein type: Adaptor/scaffold; Ubiquitin conjugating system
UniProt: Q96BD6

Modified sites with a known effect (1):
- Y31 phosphorylation: QELQGLDyCKPTRLD | function: molecular association, regulation | protein binding: RASA1 (induced) | PMID 15713673
